cell integrity MAPK cascade (GO:0000196)
GO-CAM causal activity model. Organism: Schizosaccharomyces pombe.
pathway hole inferred from genetics https://github.com/pombase/curation/issues/3773#issuecomment-2724485082

Activities:
1. protein serine/threonine kinase activator activity, enabled by rho1 [experimental: PMID 24498240]
   occurs in: plasma membrane [GO_REF:0000033]
   part of: positive regulation of cell integrity MAPK cascade [PMID 24498240]
   directly positively regulates (+) step 9 (pck1 protein serine/threonine kinase activity) [experimental: PMID 24498240]; step 7 (pck2 protein serine/threonine kinase activity) [experimental: PMID 24498240]
2. MAP kinase tyrosine/serine/threonine phosphatase activity, enabled by pmp1 [biological aspect of ancestor: GO_REF:0000033]
   occurs in: cytosol [PMID 16823372]
   part of: negative regulation of cell integrity MAPK cascade [PMID 9427748]
   directly negatively regulates (-) step 12 (pmk1 MAP kinase activity) [biological aspect of ancestor: GO_REF:0000033]
3. GTPase activator activity, enabled by rga4 [biological aspect of ancestor, direct assay, mutant phenotype, physical interaction: GO_REF:0000033, PMID 18328707, PMID 20164182, PMID 30279276]
   occurs in: lateral cell cortex [PMID 21849474]
   part of: negative regulation of cell integrity MAPK cascade [PMID 20164182]
   directly negatively regulates (-) step 6 (rho2 protein serine/threonine kinase activator activity) [biological aspect of ancestor, direct assay, mutant phenotype, physical interaction: GO_REF:0000033, PMID 18328707, PMID 20164182, PMID 30279276]
4. protein serine/threonine kinase activity, enabled by pom1 [direct assay: PMID 25720772]
   occurs in: cell cortex [PMID 21703453]
   part of: negative regulation of cell integrity MAPK cascade [PMID 20164182]
   directly negatively regulates (-) step 5 (rga7 GTPase activator activity) [direct assay: PMID 25720772]
5. GTPase activator activity, enabled by rga7 [mutant phenotype: PMID 20164182]
   occurs in: cell cortex [GO_REF:0000051]
   part of: negative regulation of cell integrity MAPK cascade [PMID 20164182]
   directly negatively regulates (-) step 6 (rho2 protein serine/threonine kinase activator activity) [mutant phenotype: PMID 20164182]
6. protein serine/threonine kinase activator activity, enabled by rho2 [experimental: PMID 24498240]
   occurs in: plasma membrane [PMID 16823372]
   part of: positive regulation of cell integrity MAPK cascade [PMID 24498240]
   directly positively regulates (+) step 7 (pck2 protein serine/threonine kinase activity) [experimental: PMID 24498240]
7. protein serine/threonine kinase activity, enabled by pck2 [biological aspect of ancestor: GO_REF:0000033]
   occurs in: cell cortex [GO_REF:0000024]
   part of: positive regulation of cell integrity MAPK cascade [PMID 24498240]
   directly positively regulates (+) step 10 (mkh1 MAP kinase kinase kinase activity) [biological aspect of ancestor: GO_REF:0000033]
8. protein serine/threonine kinase activator activity, enabled by protein
   occurs in: cytosol
   part of: positive regulation of cell integrity MAPK cascade
   directly positively regulates (+) step 9 (pck1 protein serine/threonine kinase activity)
9. protein serine/threonine kinase activity, enabled by pck1 [experimental: PMID 8463273]
   occurs in: cell cortex [PMID 37746062]
   part of: positive regulation of cell integrity MAPK cascade [PMID 24498240]
   directly positively regulates (+) step 10 (mkh1 MAP kinase kinase kinase activity) [direct assay: PMID 36749320]
10. MAP kinase kinase kinase activity, enabled by mkh1 [mutant phenotype: PMID 10365961]
   occurs in: cytosol [PMID 16823372]
   part of: cell integrity MAPK cascade [PMID 10365961]
   directly positively regulates (+) step 11 (pek1 MAP kinase kinase activity) [mutant phenotype: PMID 10365961]
11. MAP kinase kinase activity, enabled by pek1 [direct assay: PMID 10365961]
   occurs in: cytosol [PMID 16823372]
   part of: cell integrity MAPK cascade [PMID 10365961]
   directly positively regulates (+) step 12 (pmk1 MAP kinase activity) [direct assay: PMID 10365961]
12. MAP kinase activity, enabled by pmk1 [direct assay: PMID 12931193]
   occurs in: cytosol [PMID 16823372]
   part of: cell integrity MAPK cascade [PMID 10365961]

Gene products: mkh1, pck1, pck2, pek1, pmk1, pmp1, pom1, rga4, rga7, rho1, rho2